# References for The Pseudo-Peptidic Cage-Anion Carrier (PPC-AC) Family (TC 2.B.90)

Tapia, L., Y. Pérez, M. Bolte, J. Casas, J. Solà, R. Quesada, and I. Alfonso. (2019). pH-Dependent Chloride Transport by Pseudopeptidic Cages for the Selective Killing of Cancer Cells in Acidic Microenvironments. Angew Chem Int Ed Engl 58: 12465-12468.